Curated chemical-gene interactions, Comparative Toxicogenomics Database (part 3 of 5)
Organism: Boreogadus saida

- [Benzo(a)pyrene co-treated with the compound] results in decreased expression of HSD11B2 mRNA (PMID 34015484)
- [Benzo(a)pyrene co-treated with the compound] results in decreased expression of HSD17B14 mRNA (PMID 34015484)
- [Benzo(a)pyrene co-treated with the compound] results in increased expression of HSD17B7 mRNA (PMID 34015484)
- [Benzo(a)pyrene co-treated with the compound] results in increased expression of HSPB6 mRNA (PMID 34015484)
- [Benzo(a)pyrene co-treated with the compound] results in increased expression of HSPB7 mRNA (PMID 34015484)
- [Benzo(a)pyrene co-treated with the compound] results in increased expression of HTR2B mRNA (PMID 34015484)
- [Benzo(a)pyrene co-treated with the compound] results in increased expression of HYCC2 mRNA (PMID 34015484)
- [Benzo(a)pyrene co-treated with the compound] results in increased expression of HYKK mRNA (PMID 34015484)
- [Benzo(a)pyrene co-treated with the compound] results in increased expression of ICE1 mRNA (PMID 34015484)
- [Benzo(a)pyrene co-treated with the compound] results in decreased expression of IDH2 mRNA (PMID 34015484)
- [Benzo(a)pyrene co-treated with the compound] results in increased expression of IDI1 mRNA (PMID 34015484)
- [Benzo(a)pyrene co-treated with the compound] results in decreased expression of IDUA mRNA (PMID 34015484)
- [Benzo(a)pyrene co-treated with the compound] results in increased expression of IFFO1 mRNA (PMID 34015484)
- [Benzo(a)pyrene co-treated with the compound] results in decreased expression of IFT172 mRNA (PMID 34015484)
- [Benzo(a)pyrene co-treated with the compound] results in decreased expression of IFT52 mRNA (PMID 34015484)
- [Benzo(a)pyrene co-treated with the compound] results in decreased expression of IFT80 mRNA (PMID 34015484)
- [Benzo(a)pyrene co-treated with the compound] results in increased expression of IGF1 mRNA (PMID 34015484)
- [Benzo(a)pyrene co-treated with the compound] results in decreased expression of IGFBP1 mRNA (PMID 34015484)
- [Benzo(a)pyrene co-treated with the compound] results in decreased expression of IGFBP2 mRNA (PMID 34015484)
- [Benzo(a)pyrene co-treated with the compound] results in decreased expression of IGFN1 mRNA (PMID 34015484)
- [Benzo(a)pyrene co-treated with the compound] results in increased expression of IGSF21 mRNA (PMID 34015484)
- [Benzo(a)pyrene co-treated with the compound] results in decreased expression of IHH mRNA (PMID 34015484)
- [Benzo(a)pyrene co-treated with the compound] results in decreased expression of IKZF2 mRNA (PMID 34015484)
- [Benzo(a)pyrene co-treated with the compound] results in increased expression of IKZF4 mRNA (PMID 34015484)
- [Benzo(a)pyrene co-treated with the compound] results in decreased expression of IL12RB2 mRNA (PMID 34015484)
- [Benzo(a)pyrene co-treated with the compound] results in decreased expression of IL17RA mRNA (PMID 34015484)
- [Benzo(a)pyrene co-treated with the compound] results in decreased expression of IL17RD mRNA (PMID 34015484)
- [Benzo(a)pyrene co-treated with the compound] results in increased expression of IL18R1 mRNA (PMID 34015484)
- [Benzo(a)pyrene co-treated with the compound] results in decreased expression of IL21R mRNA (PMID 34015484)
- [Benzo(a)pyrene co-treated with the compound] results in decreased expression of ILDR2 mRNA (PMID 34015484)
- [Benzo(a)pyrene co-treated with the compound] results in decreased expression of INHBE mRNA (PMID 34015484)
- [Benzo(a)pyrene co-treated with the compound] results in decreased expression of INPP5D mRNA (PMID 34015484)
- [Benzo(a)pyrene co-treated with the compound] results in increased expression of INPP5J mRNA (PMID 34015484)
- [Benzo(a)pyrene co-treated with the compound] results in decreased expression of INSR mRNA (PMID 34015484)
- [Benzo(a)pyrene co-treated with the compound] results in decreased expression of IQCE mRNA (PMID 34015484)
- [Benzo(a)pyrene co-treated with the compound] results in decreased expression of IQGAP3 mRNA (PMID 34015484)
- [Benzo(a)pyrene co-treated with the compound] results in increased expression of IQSEC3 mRNA (PMID 34015484)
- [Benzo(a)pyrene co-treated with the compound] results in decreased expression of IRF2BP2 mRNA (PMID 34015484)
- [Benzo(a)pyrene co-treated with the compound] results in increased expression of ISG15 mRNA (PMID 34015484)
- [Benzo(a)pyrene co-treated with the compound] results in increased expression of ITGA2 mRNA (PMID 34015484)
- [Benzo(a)pyrene co-treated with the compound] results in decreased expression of ITGA6 mRNA (PMID 34015484)
- [Benzo(a)pyrene co-treated with the compound] results in decreased expression of ITGA9 mRNA (PMID 34015484)
- [Benzo(a)pyrene co-treated with the compound] results in decreased expression of ITGAM mRNA (PMID 34015484)
- [Benzo(a)pyrene co-treated with the compound] results in increased expression of ITGB4 mRNA (PMID 34015484)
- [Benzo(a)pyrene co-treated with the compound] results in increased expression of ITGB8 mRNA (PMID 34015484)
- [Benzo(a)pyrene co-treated with the compound] results in increased expression of ITM2C mRNA (PMID 34015484)
- [Benzo(a)pyrene co-treated with the compound] results in decreased expression of ITPKA mRNA (PMID 34015484)
- [Benzo(a)pyrene co-treated with the compound] results in decreased expression of ITPKB mRNA (PMID 34015484)
- [Benzo(a)pyrene co-treated with the compound] results in decreased expression of ITSN2 mRNA (PMID 34015484)
- [Benzo(a)pyrene co-treated with the compound] results in decreased expression of JAM3 mRNA (PMID 34015484)
- [Benzo(a)pyrene co-treated with the compound] results in decreased expression of JMY mRNA (PMID 34015484)
- [Benzo(a)pyrene co-treated with the compound] results in decreased expression of JOSD2 mRNA (PMID 34015484)
- [Benzo(a)pyrene co-treated with the compound] results in increased expression of KALRN mRNA (PMID 34015484)
- [Benzo(a)pyrene co-treated with the compound] results in decreased expression of KANK1 mRNA (PMID 34015484)
- [Benzo(a)pyrene co-treated with the compound] results in decreased expression of KCNAB1 mRNA (PMID 34015484)
- [Benzo(a)pyrene co-treated with the compound] results in increased expression of KCNG4 mRNA (PMID 34015484)
- [Benzo(a)pyrene co-treated with the compound] results in increased expression of KCNH5 mRNA (PMID 34015484)
- [Benzo(a)pyrene co-treated with the compound] results in increased expression of KCNJ2 mRNA (PMID 34015484)
- [Benzo(a)pyrene co-treated with the compound] results in increased expression of KCNK15 mRNA (PMID 34015484)
- [Benzo(a)pyrene co-treated with the compound] results in decreased expression of KCNK6 mRNA (PMID 34015484)
- [Benzo(a)pyrene co-treated with the compound] results in decreased expression of KCNMA1 mRNA (PMID 34015484)
- [Benzo(a)pyrene co-treated with the compound] results in increased expression of KCNN4 mRNA (PMID 34015484)
- [Benzo(a)pyrene co-treated with the compound] results in increased expression of KCNT1 mRNA (PMID 34015484)
- [Benzo(a)pyrene co-treated with the compound] results in increased expression of KCP mRNA (PMID 34015484)
- [Benzo(a)pyrene co-treated with the compound] results in increased expression of KDM6B mRNA (PMID 34015484)
- [Benzo(a)pyrene co-treated with the compound] results in decreased expression of KIAA1755 mRNA (PMID 34015484)
- [Benzo(a)pyrene co-treated with the compound] results in increased expression of KIF26B mRNA (PMID 34015484)
- [Benzo(a)pyrene co-treated with the compound] results in increased expression of KIRREL3 mRNA (PMID 34015484)
- [Benzo(a)pyrene co-treated with the compound] results in decreased expression of KIT mRNA (PMID 34015484)
- [Benzo(a)pyrene co-treated with the compound] results in increased expression of KLB mRNA (PMID 34015484)
- [Benzo(a)pyrene co-treated with the compound] results in increased expression of KLF2 mRNA (PMID 34015484)
- [Benzo(a)pyrene co-treated with the compound] results in increased expression of KLF9 mRNA (PMID 34015484)
- [Benzo(a)pyrene co-treated with the compound] results in decreased expression of KLHL17 mRNA (PMID 34015484)
- [Benzo(a)pyrene co-treated with the compound] results in decreased expression of KLHL25 mRNA (PMID 34015484)
- [Benzo(a)pyrene co-treated with the compound] results in increased expression of KLHL30 mRNA (PMID 34015484)
- [Benzo(a)pyrene co-treated with the compound] results in decreased expression of KLHL4 mRNA (PMID 34015484)
- [Benzo(a)pyrene co-treated with the compound] results in increased expression of KMT5A mRNA (PMID 34015484)
- [Benzo(a)pyrene co-treated with the compound] results in decreased expression of KMT5C mRNA (PMID 34015484)
- [Benzo(a)pyrene co-treated with the compound] results in decreased expression of KNDC1 mRNA (PMID 34015484)
- [Benzo(a)pyrene co-treated with the compound] results in increased expression of KREMEN1 mRNA (PMID 34015484)
- [Benzo(a)pyrene co-treated with the compound] results in increased expression of KRT33B mRNA (PMID 34015484)
- [Benzo(a)pyrene co-treated with the compound] results in decreased expression of KRT76 mRNA (PMID 34015484)
- [Benzo(a)pyrene co-treated with the compound] results in decreased expression of KSR1 mRNA (PMID 34015484)
- [Benzo(a)pyrene co-treated with the compound] results in decreased expression of L3MBTL2 mRNA (PMID 34015484)
- [Benzo(a)pyrene co-treated with the compound] results in increased expression of LAMA2 mRNA (PMID 34015484)
- [Benzo(a)pyrene co-treated with the compound] results in decreased expression of LAMA3 mRNA (PMID 34015484)
- [Benzo(a)pyrene co-treated with the compound] results in decreased expression of LAMB4 mRNA (PMID 34015484)
- [Benzo(a)pyrene co-treated with the compound] results in increased expression of LAP3 mRNA (PMID 34015484)
- [Benzo(a)pyrene co-treated with the compound] results in decreased expression of LCAT mRNA (PMID 34015484)
- [Benzo(a)pyrene co-treated with the compound] results in decreased expression of LDLR mRNA (PMID 34015484)
- [Benzo(a)pyrene co-treated with the compound] results in decreased expression of LDLRAP1 mRNA (PMID 34015484)
- [Benzo(a)pyrene co-treated with the compound] results in decreased expression of LFNG mRNA (PMID 34015484)
- [Benzo(a)pyrene co-treated with the compound] results in decreased expression of LGALS3BP mRNA (PMID 34015484)
- [Benzo(a)pyrene co-treated with the compound] results in decreased expression of LIPE mRNA (PMID 34015484)
- [Benzo(a)pyrene co-treated with the compound] results in increased expression of LIPG mRNA (PMID 34015484)
- [Benzo(a)pyrene co-treated with the compound] results in decreased expression of LLGL1 mRNA (PMID 34015484)
- [Benzo(a)pyrene co-treated with the compound] results in decreased expression of LMBR1 mRNA (PMID 34015484)
- [Benzo(a)pyrene co-treated with the compound] results in increased expression of LMCD1 mRNA (PMID 34015484)
- [Benzo(a)pyrene co-treated with the compound] results in decreased expression of LMO7 mRNA (PMID 34015484)
- [Benzo(a)pyrene co-treated with the compound] results in increased expression of LMX1A mRNA (PMID 34015484)
- [Benzo(a)pyrene co-treated with the compound] results in decreased expression of LONP2 mRNA (PMID 34015484)
- [Benzo(a)pyrene co-treated with the compound] results in decreased expression of LOXHD1 mRNA (PMID 34015484)
- [Benzo(a)pyrene co-treated with the compound] results in increased expression of LOXL2 mRNA (PMID 34015484)
- [Benzo(a)pyrene co-treated with the compound] results in increased expression of LPAR3 mRNA (PMID 34015484)
- [Benzo(a)pyrene co-treated with the compound] results in decreased expression of LPL mRNA (PMID 34015484)
- [Benzo(a)pyrene co-treated with the compound] results in increased expression of LRFN5 mRNA (PMID 34015484)
- [Benzo(a)pyrene co-treated with the compound] results in decreased expression of LRIG3 mRNA (PMID 34015484)
- [Benzo(a)pyrene co-treated with the compound] results in increased expression of LRP2 mRNA (PMID 34015484)
- [Benzo(a)pyrene co-treated with the compound] results in increased expression of LRP4 mRNA (PMID 34015484)
- [Benzo(a)pyrene co-treated with the compound] results in increased expression of LRP5L mRNA (PMID 34015484)
- [Benzo(a)pyrene co-treated with the compound] results in increased expression of LRRC20 mRNA (PMID 34015484)
- [Benzo(a)pyrene co-treated with the compound] results in increased expression of LRRC32 mRNA (PMID 34015484)
- [Benzo(a)pyrene co-treated with the compound] results in increased expression of LRRN3 mRNA (PMID 34015484)
- [Benzo(a)pyrene co-treated with the compound] results in decreased expression of LSM11 mRNA (PMID 34015484)
- [Benzo(a)pyrene co-treated with the compound] results in decreased expression of LTBP3 mRNA (PMID 34015484)
- [Benzo(a)pyrene co-treated with the compound] results in increased expression of LUZP1 mRNA (PMID 34015484)
- [Benzo(a)pyrene co-treated with the compound] results in decreased expression of LY75 mRNA (PMID 34015484)
- [Benzo(a)pyrene co-treated with the compound] results in decreased expression of MACO1 mRNA (PMID 34015484)
- [Benzo(a)pyrene co-treated with the compound] results in increased expression of MAG mRNA (PMID 34015484)
- [Benzo(a)pyrene co-treated with the compound] results in decreased expression of MAL2 mRNA (PMID 34015484)
- [Benzo(a)pyrene co-treated with the compound] results in increased expression of MAMDC4 mRNA (PMID 34015484)
- [Benzo(a)pyrene co-treated with the compound] results in increased expression of MAML1 mRNA (PMID 34015484)
- [Benzo(a)pyrene co-treated with the compound] results in increased expression of MAP1A mRNA (PMID 34015484)
- [Benzo(a)pyrene co-treated with the compound] results in increased expression of MAP3K10 mRNA (PMID 34015484)
- [Benzo(a)pyrene co-treated with the compound] results in decreased expression of MAP3K15 mRNA (PMID 34015484)
- [Benzo(a)pyrene co-treated with the compound] results in increased expression of MAP3K5 mRNA (PMID 34015484)
- [Benzo(a)pyrene co-treated with the compound] results in decreased expression of MAP3K6 mRNA (PMID 34015484)
- [Benzo(a)pyrene co-treated with the compound] results in decreased expression of MAP4K1 mRNA (PMID 34015484)
- [Benzo(a)pyrene co-treated with the compound] results in decreased expression of MAP4K5 mRNA (PMID 34015484)
- [Benzo(a)pyrene co-treated with the compound] results in decreased expression of MAP7D1 mRNA (PMID 34015484)
- [Benzo(a)pyrene co-treated with the compound] results in increased expression of MAPK8IP1 mRNA (PMID 34015484)
- [Benzo(a)pyrene co-treated with the compound] results in decreased expression of MAPK8IP3 mRNA (PMID 34015484)
- [Benzo(a)pyrene co-treated with the compound] affects the expression of MAPKAPK3 mRNA (PMID 34015484)
- [Benzo(a)pyrene co-treated with the compound] results in increased expression of MARCKSL1 mRNA (PMID 34015484)
- [Benzo(a)pyrene co-treated with the compound] results in decreased expression of MARVELD3 mRNA (PMID 34015484)
- [Benzo(a)pyrene co-treated with the compound] results in decreased expression of MAST4 mRNA (PMID 34015484)
- [Benzo(a)pyrene co-treated with the compound] results in decreased expression of MAT1A mRNA (PMID 34015484)
- [Benzo(a)pyrene co-treated with the compound] results in increased expression of MATN3 mRNA (PMID 34015484)
- [Benzo(a)pyrene co-treated with the compound] results in decreased expression of MBNL1 mRNA (PMID 34015484)
- [Benzo(a)pyrene co-treated with the compound] results in decreased expression of MBNL3 mRNA (PMID 34015484)
- [Benzo(a)pyrene co-treated with the compound] results in increased expression of MBOAT2 mRNA (PMID 34015484)
- [Benzo(a)pyrene co-treated with the compound] results in decreased expression of MC4R mRNA (PMID 34015484)
- [Benzo(a)pyrene co-treated with the compound] results in decreased expression of MCAM mRNA (PMID 34015484)
- [Benzo(a)pyrene co-treated with the compound] results in decreased expression of MCCC1 mRNA (PMID 34015484)
- [Benzo(a)pyrene co-treated with the compound] results in decreased expression of MCM9 mRNA (PMID 34015484)
- [Benzo(a)pyrene co-treated with the compound] results in decreased expression of MCTP2 mRNA (PMID 34015484)
- [Benzo(a)pyrene co-treated with the compound] results in increased expression of MCU mRNA (PMID 34015484)
- [Benzo(a)pyrene co-treated with the compound] results in increased expression of MDN1 mRNA (PMID 34015484)
- [Benzo(a)pyrene co-treated with the compound] results in decreased expression of ME1 mRNA (PMID 34015484)
- [Benzo(a)pyrene co-treated with the compound] results in increased expression of MED19 mRNA (PMID 34015484)
- [Benzo(a)pyrene co-treated with the compound] results in decreased expression of MED30 mRNA (PMID 34015484)
- [Benzo(a)pyrene co-treated with the compound] results in increased expression of MEIOB mRNA (PMID 34015484)
- [Benzo(a)pyrene co-treated with the compound] affects the expression of METRNL mRNA (PMID 34015484)
- [Benzo(a)pyrene co-treated with the compound] results in decreased expression of METTL24 mRNA (PMID 34015484)
- [Benzo(a)pyrene co-treated with the compound] results in increased expression of MEX3A mRNA (PMID 34015484)
- [Benzo(a)pyrene co-treated with the compound] results in decreased expression of MFF mRNA (PMID 34015484)
- [Benzo(a)pyrene co-treated with the compound] results in decreased expression of MFGE8 mRNA (PMID 34015484)
- [Benzo(a)pyrene co-treated with the compound] results in decreased expression of MFHAS1 mRNA (PMID 34015484)
- [Benzo(a)pyrene co-treated with the compound] results in decreased expression of MFN1 mRNA (PMID 34015484)
- [Benzo(a)pyrene co-treated with the compound] results in decreased expression of MIA2 mRNA (PMID 34015484)
- [Benzo(a)pyrene co-treated with the compound] results in decreased expression of MICALL1 mRNA (PMID 34015484)
- [Benzo(a)pyrene co-treated with the compound] results in increased expression of MID1 mRNA (PMID 34015484)
- [Benzo(a)pyrene co-treated with the compound] results in increased expression of MIOX mRNA (PMID 34015484)
- [Benzo(a)pyrene co-treated with the compound] results in increased expression of MIS18BP1 mRNA (PMID 34015484)
- [Benzo(a)pyrene co-treated with the compound] results in increased expression of MKL2 mRNA (PMID 34015484)
- [Benzo(a)pyrene co-treated with the compound] results in decreased expression of MKNK2 mRNA (PMID 34015484)
- [Benzo(a)pyrene co-treated with the compound] results in increased expression of MKX mRNA (PMID 34015484)
- [Benzo(a)pyrene co-treated with the compound] results in decreased expression of MLF1 mRNA (PMID 34015484)
- [Benzo(a)pyrene co-treated with the compound] results in decreased expression of MLH1 mRNA (PMID 34015484)
- [Benzo(a)pyrene co-treated with the compound] results in decreased expression of MLXIPL mRNA (PMID 34015484)
- [Benzo(a)pyrene co-treated with the compound] results in increased expression of MMD2 mRNA (PMID 34015484)
- [Benzo(a)pyrene co-treated with the compound] results in decreased expression of MOB3C mRNA (PMID 34015484)
- [Benzo(a)pyrene co-treated with the compound] results in decreased expression of MOBP mRNA (PMID 34015484)
- [Benzo(a)pyrene co-treated with the compound] results in decreased expression of MOCOS mRNA (PMID 34015484)
- [Benzo(a)pyrene co-treated with the compound] results in decreased expression of MOGAT3 mRNA (PMID 34015484)
- [Benzo(a)pyrene co-treated with the compound] results in decreased expression of MORC3 mRNA (PMID 34015484)
- [Benzo(a)pyrene co-treated with the compound] results in decreased expression of MPDU1 mRNA (PMID 34015484)
- [Benzo(a)pyrene co-treated with the compound] results in decreased expression of MPDZ mRNA (PMID 34015484)
- [Benzo(a)pyrene co-treated with the compound] results in decreased expression of MPG mRNA (PMID 34015484)
- [Benzo(a)pyrene co-treated with the compound] results in decreased expression of MPP1 mRNA (PMID 34015484)
- [Benzo(a)pyrene co-treated with the compound] results in decreased expression of MPP2 mRNA (PMID 34015484)
- [Benzo(a)pyrene co-treated with the compound] results in decreased expression of MRAS mRNA (PMID 34015484)
- [Benzo(a)pyrene co-treated with the compound] results in decreased expression of MRC1 mRNA (PMID 34015484)
- [Benzo(a)pyrene co-treated with the compound] results in increased expression of MRPS18A mRNA (PMID 34015484)
- [Benzo(a)pyrene co-treated with the compound] results in increased expression of MRPS31 mRNA (PMID 34015484)
- [Benzo(a)pyrene co-treated with the compound] results in decreased expression of MRS2 mRNA (PMID 34015484)
- [Benzo(a)pyrene co-treated with the compound] results in increased expression of MRVI1 mRNA (PMID 34015484)
- [Benzo(a)pyrene co-treated with the compound] results in increased expression of MSI1 mRNA (PMID 34015484)
- [Benzo(a)pyrene co-treated with the compound] results in increased expression of MSMO1 mRNA (PMID 34015484)
- [Benzo(a)pyrene co-treated with the compound] results in decreased expression of MSRB2 mRNA (PMID 34015484)
- [Benzo(a)pyrene co-treated with the compound] results in decreased expression of MTA1 mRNA (PMID 34015484)
- [Benzo(a)pyrene co-treated with the compound] results in increased expression of MTCL1 mRNA (PMID 34015484)
- [Benzo(a)pyrene co-treated with the compound] results in increased expression of MTIF2 mRNA (PMID 34015484)
- [Benzo(a)pyrene co-treated with the compound] results in decreased expression of MTMR7 mRNA (PMID 34015484)
- [Benzo(a)pyrene co-treated with the compound] results in increased expression of MTRF1L mRNA (PMID 34015484)
- [Benzo(a)pyrene co-treated with the compound] results in increased expression of MTUS2 mRNA (PMID 34015484)
- [Benzo(a)pyrene co-treated with the compound] results in increased expression of MVD mRNA (PMID 34015484)
- [Benzo(a)pyrene co-treated with the compound] results in increased expression of MVK mRNA (PMID 34015484)
- [Benzo(a)pyrene co-treated with the compound] results in increased expression of MXD4 mRNA (PMID 34015484)
- [Benzo(a)pyrene co-treated with the compound] results in decreased expression of MXRA7 mRNA (PMID 34015484)
- [Benzo(a)pyrene co-treated with the compound] results in increased expression of MYBPH mRNA (PMID 34015484)
- [Benzo(a)pyrene co-treated with the compound] results in decreased expression of MYCT1 mRNA (PMID 34015484)
- [Benzo(a)pyrene co-treated with the compound] results in increased expression of MYH6 mRNA (PMID 34015484)
- [Benzo(a)pyrene co-treated with the compound] results in increased expression of MYNN mRNA (PMID 34015484)
- [Benzo(a)pyrene co-treated with the compound] results in decreased expression of MYO10 mRNA (PMID 34015484)
- [Benzo(a)pyrene co-treated with the compound] results in increased expression of MYO15B mRNA (PMID 34015484)
- [Benzo(a)pyrene co-treated with the compound] results in decreased expression of MYO1C mRNA (PMID 34015484)
- [Benzo(a)pyrene co-treated with the compound] results in decreased expression of MYO3B mRNA (PMID 34015484)
- [Benzo(a)pyrene co-treated with the compound] results in increased expression of MYO7B mRNA (PMID 34015484)
- [Benzo(a)pyrene co-treated with the compound] results in decreased expression of MYOC mRNA (PMID 34015484)
- [Benzo(a)pyrene co-treated with the compound] results in increased expression of NAB1 mRNA (PMID 34015484)
- [Benzo(a)pyrene co-treated with the compound] results in decreased expression of NACC2 mRNA (PMID 34015484)
- [Benzo(a)pyrene co-treated with the compound] results in decreased expression of NADK2 mRNA (PMID 34015484)
- [Benzo(a)pyrene co-treated with the compound] results in decreased expression of NAGPA mRNA (PMID 34015484)
- [Benzo(a)pyrene co-treated with the compound] results in increased expression of NANOS3 mRNA (PMID 34015484)
- [Benzo(a)pyrene co-treated with the compound] results in decreased expression of NAPSA mRNA (PMID 34015484)
- [Benzo(a)pyrene co-treated with the compound] results in increased expression of NAT14 mRNA (PMID 34015484)
- [Benzo(a)pyrene co-treated with the compound] results in decreased expression of NBN mRNA (PMID 34015484)
- [Benzo(a)pyrene co-treated with the compound] results in decreased expression of NBR1 mRNA (PMID 34015484)
- [Benzo(a)pyrene co-treated with the compound] results in decreased expression of NCKIPSD mRNA (PMID 34015484)
- [Benzo(a)pyrene co-treated with the compound] results in increased expression of NEB mRNA (PMID 34015484)
- [Benzo(a)pyrene co-treated with the compound] results in decreased expression of NENF mRNA (PMID 34015484)
- [Benzo(a)pyrene co-treated with the compound] results in decreased expression of NEU3 mRNA (PMID 34015484)
- [Benzo(a)pyrene co-treated with the compound] results in increased expression of NEURL1 mRNA (PMID 34015484)
- [Benzo(a)pyrene co-treated with the compound] results in decreased expression of NEURL3 mRNA (PMID 34015484)
- [Benzo(a)pyrene co-treated with the compound] results in increased expression of NFASC mRNA (PMID 34015484)
- [Benzo(a)pyrene co-treated with the compound] results in decreased expression of NFAT5 mRNA (PMID 34015484)
- [Benzo(a)pyrene co-treated with the compound] results in increased expression of NFE2L1 mRNA (PMID 34015484)
- [Benzo(a)pyrene co-treated with the compound] results in increased expression of NFKBIA mRNA (PMID 34015484)
- [Benzo(a)pyrene co-treated with the compound] results in decreased expression of NINL mRNA (PMID 34015484)
- [Benzo(a)pyrene co-treated with the compound] results in decreased expression of NIPAL4 mRNA (PMID 34015484)
- [Benzo(a)pyrene co-treated with the compound] results in decreased expression of NIT1 mRNA (PMID 34015484)
- [Benzo(a)pyrene co-treated with the compound] results in decreased expression of NKIRAS1 mRNA (PMID 34015484)
- [Benzo(a)pyrene co-treated with the compound] results in increased expression of NNT mRNA (PMID 34015484)
- [Benzo(a)pyrene co-treated with the compound] results in decreased expression of NOS1AP mRNA (PMID 34015484)
- [Benzo(a)pyrene co-treated with the compound] results in decreased expression of NPAT mRNA (PMID 34015484)
- [Benzo(a)pyrene co-treated with the compound] results in decreased expression of NPHP3-ACAD11 mRNA (PMID 34015484)
- [Benzo(a)pyrene co-treated with the compound] results in decreased expression of NPPC mRNA (PMID 34015484)
- [Benzo(a)pyrene co-treated with the compound] results in increased expression of NPTN mRNA (PMID 34015484)
- [Benzo(a)pyrene co-treated with the compound] results in decreased expression of NR0B2 mRNA (PMID 34015484)
- [Benzo(a)pyrene co-treated with the compound] results in decreased expression of NR1H4 mRNA (PMID 34015484)
- [Benzo(a)pyrene co-treated with the compound] results in increased expression of NRAP mRNA (PMID 34015484)
- [Benzo(a)pyrene co-treated with the compound] results in increased expression of NRM mRNA (PMID 34015484)

Compound: Ethinyl Estradiol (MeSH D004997)
